Purine metabolism (ec00230)

Organism: Escherichia coli K-12 MG1655
Source: ECMDB

Proteins
2',3'-cyclic-nucleotide 2'-phosphodiesterase/3'-nucleotidase (cpdB, b4213, P08331); 5'-nucleotidase yfbR (yfbR, b2291, P76491); 5'-nucleotidase yjjG (yjjG, b4374, P0A8Y1); ADP compounds hydrolase nudE (nudE, b3397, P45799); ADP-ribose pyrophosphatase (nudF, b3034, Q93K97); AMP nucleosidase (amn, b1982, P0AE12); Adenine deaminase (ade, b3665, P31441); Adenine phosphoribosyltransferase (apt, b0469, P69503); Adenosine deaminase (add, b1623, P22333); Adenylate cyclase (cyaA, b3806, P00936); Adenylate kinase (adk, b0474, P69441); Adenylosuccinate lyase (purB, b1131, P0AB89); Adenylosuccinate synthetase (purA, b4177, P0A7D4); Adenylyl-sulfate kinase (cysC, b2750, P0A6J1); Allantoate amidohydrolase (allC, b0516, P77425); Allantoinase (allB, b0512, P77671); Amidophosphoribosyltransferase (purF, b2312, P0AG16); Anaerobic ribonucleoside-triphosphate reductase (nrdD, b4238, P28903); Bifunctional (p)ppGpp synthase/hydrolase SpoT (spoT, b3650, P0AG24); Bifunctional purine biosynthesis protein purH (purH, b4006, P15639); Bis(5'-nucleosyl)-tetraphosphatase [symmetrical] (apaH, b0049, P05637); Carbamate kinase (arcC, b0521, P37306); Carbamate kinase-like protein yahI (yahI, b0323, P77624); Carbamate kinase-like protein yqeA (yqeA, b2874, Q46807); DNA polymerase I (polA, b3863, P00582); DNA polymerase II (polB, b0060, P21189); DNA polymerase III subunit alpha (dnaE, b0184, P10443); DNA polymerase III subunit beta (dnaN, b3701, P0A988); DNA polymerase III subunit chi (holC, b4259, P28905); DNA polymerase III subunit delta (holA, b0640, P28630); DNA polymerase III subunit delta' (holB, b1099, P28631); DNA polymerase III subunit epsilon (dnaQ, b0215, P03007); DNA polymerase III subunit psi (holD, b4372, P28632); DNA polymerase III subunit tau (dnaX, b0470, P06710); DNA polymerase III subunit theta (holE, b1842, P0ABS8); DNA polymerase IV (dinB, b0231, Q47155); DNA-directed RNA polymerase subunit alpha (rpoA, b3295, P0A7Z4); DNA-directed RNA polymerase subunit beta (rpoB, b3987, P0A8V2); DNA-directed RNA polymerase subunit beta' (rpoC, b3988, P0A8T7); DNA-directed RNA polymerase subunit omega (rpoZ, b3649, P0A800); Deoxyguanosinetriphosphate triphosphohydrolase (dgt, b0160, P15723); Exopolyphosphatase (ppx, b2502, P0AFL6); GMP reductase (guaC, b0104, P60560); GMP synthase [glutamine-hydrolyzing] (guaA, b2507, P04079); GTP pyrophosphokinase (relA, b2784, P0AG20); Guanine deaminase (guaD, b2883, P76641); Guanosine-5'-triphosphate,3'-diphosphate pyrophosphatase (gppA, b3779, P25552); Guanylate kinase (gmk, b3648, P60546); Hydroxyisourate hydrolase (hiuH, b1970, P76341); Hypoxanthine phosphoribosyltransferase (hpt, b0125, P0A9M2); Inosine-5'-monophosphate dehydrogenase (guaB, b2508, P0ADG7); Inosine-guanosine kinase (gsk, b0477, P0AEW6); Multifunctional protein surE (surE, b2744, P0A840); Nucleoside diphosphate kinase (ndk, b2518, P0A763); Nucleoside-triphosphatase rdgB (rdgB, b2954, P52061); PaoABC aldehyde oxidoreductase, 2Fe-2S subunit (paoA, b0286, P77165); Phosphoglucomutase (pgm, b0688, P36938); Phosphopentomutase (deoB, b4383, P0A6K6); Phosphoribosylamine--glycine ligase (purD, b4005, P15640); Phosphoribosylaminoimidazole carboxylase ATPase subunit (purK, b0522, P09029); Phosphoribosylaminoimidazole carboxylase catalytic subunit (purE, b0523, P0AG18); Phosphoribosylaminoimidazole-succinocarboxamide synthase (purC, b2476, P0A7D7); Phosphoribosylformylglycinamidine cyclo-ligase (purM, b2499, P08178); Phosphoribosylformylglycinamidine synthase (purL, b2557, P15254); Phosphoribosylglycinamide formyltransferase (purN, b2500, P08179); Phosphoribosylglycinamide formyltransferase 2 (purT, b1849, P33221); Polyribonucleotide nucleotidyltransferase (pnp, b3164, P05055); Protein mazG (mazG, b2781, P0AEY3); Protein ushA (ushA, b0480, P07024); Purine nucleoside phosphorylase deoD-type (deoD, b4384, P0ABP8); Putative xanthine dehydrogenase yagR molybdenum-binding subunit (yagR, b0284, P77489); Putative xanthine dehydrogenase yagS FAD-binding subunit (yagS, b0285, P77324); Pyrimidine-specific ribonucleoside hydrolase rihB (rihB, b2162, P33022); Pyruvate kinase I (pykF, b1676, P0AD61); Pyruvate kinase II (pykA, b1854, P21599); Ribonucleoside-diphosphate reductase 1 subunit alpha (nrdA, b2234, P00452); Ribonucleoside-diphosphate reductase 1 subunit beta (nrdB, b2235, P69924); Ribonucleoside-diphosphate reductase 2 subunit alpha (nrdE, b2675, P39452); Ribonucleoside-diphosphate reductase 2 subunit beta (nrdF, b2676, P37146); Ribose-phosphate pyrophosphokinase (prs, b1207, P0A717); Sulfate adenylyltransferase subunit 1 (cysN, b2751, P23845); Sulfate adenylyltransferase subunit 2 (cysD, b2752, P21156); Ureidoglycolate dehydrogenase (allD, b0517, P77555); Ureidoglycolate hydrolase (allA, b0505, P77731); Xanthine dehydrogenase FAD-binding subunit (xdhB, b2867, Q46800); Xanthine dehydrogenase iron-sulfur-binding subunit (xdhC, b2868, Q46801); Xanthine dehydrogenase molybdenum-binding subunit (xdhA, b2866, Q46799); Xanthine phosphoribosyltransferase (gpt, b0238, P0A9M5); Xanthosine phosphorylase (xapA, b2407, P45563); conserved protein (ylbA, b0515, P75713)

Metabolites
(S)(+)-Allantoin; (S)-Ureidoglycolic acid; 2',3'-Cyclic nucleotide; 2'-Deoxyguanosine 5'-monophosphate; 2'-Deoxyinosine triphosphate; 3'-AMP; 5'-Phosphoribosyl-N-formylglycineamide; 5-Amino-1-(5-phospho-D-ribosyl)imidazole-4-carboxylate; 5-Amino-4-imidazolecarboxyamide; 5-Aminoimidazole ribonucleotide; 5-Hydroxy-2-oxo-4-ureido-2,5-dihydro-1H-imidazole-5-carboxylate; 5-Hydroxyisourate; 5-Phosphoribosylamine; 5-carboxyamino-1-(5-phospho-D-ribosyl)imidazole; ADP; AICAR; Adenine; Adenosine; Adenosine 2',3'-cyclic phosphate; Adenosine 3',5'-diphosphate; Adenosine diphosphate ribose; Adenosine monophosphate; Adenosine phosphosulfate; Adenosine triphosphate; Adenylsuccinic acid; Allantoic acid; Ammonia; Carbamoylphosphate; Carbon dioxide; Cyclic AMP; Cyclic GMP; D-Ribose-5-phosphate; D-Ribulose 5-phosphate; DIDP; DIMP; Deoxyadenosine; Deoxyadenosine monophosphate; Deoxyguanosine; Deoxyinosine; Deoxyribose 1-phosphate; Diadenosine tetraphosphate; Fumaric acid; Glucose 1-phosphate; Glucose 6-phosphate; Glycine; Glycineamideribotide; Glyoxylic acid; Guanine; Guanosine; Guanosine 2',3'-cyclic phosphate; Guanosine 3',5'-bis(diphosphate); Guanosine 3'-diphosphate 5'-triphosphate; Guanosine 3'-phosphate; Guanosine diphosphate; Guanosine monophosphate; Guanosine triphosphate; Hydrogen carbonate; Hydrogen ion; Hypoxanthine; IDP; Inosine; Inosine triphosphate; Inosinic acid; L-Aspartic acid; L-Glutamate; L-Glutamine; N10-Formyl-THF; NAD; NADH; NADP; NADPH; Oxalureate; Phosphate; Phosphoadenosine phosphosulfate; Phosphoenolpyruvic acid; Phosphoribosyl formamidocarboxamide; Phosphoribosyl pyrophosphate; Phosphoribosylformylglycineamidine; Polyphosphate; Purine; Purine deoxyribonucleoside; Purine nucleoside; Pyrimidine; Pyrimidine nucleoside; Pyrophosphate; Pyruvic acid; Ribonucleoside; Ribose; Ribose-1-phosphate; SAICAR; Sulfate; Tetrahydrofolic acid; Thioredoxin; Triphosphate; Urea; Ureidoglycine; Uric acid; Uridine 5'-monophosphate; Water; Xanthine; Xanthosine; Xanthosine 5-triphosphate; Xanthylic acid; alpha-D-Aldose 1-phosphate; dATP; dGTP

Reactions of these enzymes among the pathway's metabolites
1. Adenosine monophosphate => Adenosine triphosphate + Adenosine diphosphate + ADP; enzyme: Adenylate kinase (adk)
2. 3'-AMP + Water => Adenosine + Phosphate (PMID 21988831); enzyme: 2',3'-cyclic-nucleotide 2'-phosphodiesterase/3'-nucleotidase (cpdB)
3. Water + Adenosine => Ammonia + Inosine (R01560; PMID 22102590); enzyme: Adenosine deaminase (add)
4. Water + Inosine => Hypoxanthine + Ribose (R01770; PMID 21988831); enzyme: Pyrimidine-specific ribonucleoside hydrolase rihB (rihB)
5. Adenosine + Water => Adenine + Ribose (R01245; PMID 21988831); enzyme: Pyrimidine-specific ribonucleoside hydrolase rihB (rihB)
6. Water + Adenine => Ammonia + Hypoxanthine (R01244; PMID 22102590); enzyme: Adenine deaminase (ade)
7. (S)(+)-Allantoin + Water <=> Allantoic acid (R02425; PMID 22102590); enzyme: Allantoinase (allB)
8. Diadenosine tetraphosphate + Water => 2 ADP (PMID 22102590); enzyme: Bis(5'-nucleosyl)-tetraphosphatase [symmetrical] (apaH)
9. 5-Hydroxyisourate + Water <=> 5-Hydroxy-2-oxo-4-ureido-2,5-dihydro-1H-imidazole-5-carboxylate; enzyme: Hydroxyisourate hydrolase (hiuH)
10. Glucose 1-phosphate <=> Glucose 6-phosphate (R00959; PMID 21988831); enzyme: Phosphoglucomutase (pgm)
11. Ribose-1-phosphate => D-Ribose-5-phosphate (PMID 22102590); enzyme: Phosphopentomutase (deoB)
12. 5-Amino-1-(5-phospho-D-ribosyl)imidazole-4-carboxylate + L-Aspartic acid + Adenosine triphosphate => SAICAR + Phosphate + Adenosine diphosphate + Hydrogen ion + ADP; enzyme: Phosphoribosylaminoimidazole-succinocarboxamide synthase (purC)
13. SAICAR <=> Fumaric acid + AICAR (R04559); enzyme: Adenylosuccinate lyase (purB)
14. DIMP + Water => Deoxyinosine + Phosphate (PMID 21988831); enzyme: Protein ushA (ushA)
15. Water + Inosinic acid => Inosine + Phosphate (PMID 21988831); enzyme: Protein ushA (ushA)
16. Phosphoenolpyruvic acid + Adenosine diphosphate + Hydrogen ion + ADP => Adenosine triphosphate + Pyruvic acid; enzyme: Pyruvate kinase I (pykF), Pyruvate kinase II (pykA)
17. Adenosine triphosphate + Hydrogen ion + Sulfate => Adenosine phosphosulfate + Pyrophosphate; enzyme: Sulfate adenylyltransferase subunit 1 (cysN), Sulfate adenylyltransferase subunit 2 (cysD)
18. Xanthine + NAD + Water => Uric acid + NADH; enzyme: Xanthine dehydrogenase molybdenum-binding subunit (xdhA)